EC 1.3.1.32: maleylacetate reductase

Reaction catalysed:
- 3-oxoadipate + NAD(+) = maleylacetate + NADH + H(+)
- 3-oxoadipate + NADP(+) = maleylacetate + NADPH + H(+)
Other names: maleolylacetate reductase
Class: Oxidoreductases (EC 1.-.-.-) > Acting on the CH-CH group of donors (EC 1.3.-.-) > With NAD(+) or NADP(+) as acceptor (EC 1.3.1.-)
Rhea reactions: 3-oxoadipate + NAD(+) = maleylacetate + NADH + H(+) (RHEA:16981); 3-oxoadipate + NADP(+) = maleylacetate + NADPH + H(+) (RHEA:16985)
Pathways recorded on its proteins:
- Aromatic compound metabolism; 3-chlorocatechol degradation (8)
- Aromatic compound metabolism (1)
- Xenobiotic degradation; pentachlorophenol degradation (1)
- Xenobiotic degradation; (2,4,5-trichlorophenoxy)acetate degradation (1)

Swiss-Prot proteins (11 in 9 organisms):
- Burkholderia cepacia (Pseudomonas cepacia): tftE (Q45072)
- Cupriavidus pinatubonensis (strain JMP 134 / LMG 1197) (Cupriavidus necator (strain JMP 134)): tfdFI (P27137), tfdFII (P94135)
- Delftia acidovorans (Pseudomonas acidovorans) (Comamonas acidovorans): tfdF (Q93T12)
- Pseudomonas aeruginosa: clcE (O87612)
- Pseudomonas knackmussii (strain DSM 6978 / CCUG 54928 / LMG 23759 / B13): clcE (O30847)
- Pseudomonas sp. (strain P51): tcbF (P27101)
- Rhizobium sp. (strain MTP-10005): graC (A1IIX4)
- Rhodococcus opacus (Nocardia opaca): macA (O84992), P56870
- Sphingobium chlorophenolicum: pcpE (Q8KN40)
